maxacalcitol
Bos taurus, Comparative Toxicogenomics Database, MeSH C051883

Maxacalcitol results in decreased expression of mRNA:
- PTH (PMID 8455354)
